Escherichia coli serotype O:157 O antigen (cpd46143) in ModelSEED biochemistry

formula C139H227N6O61P2R, charge -2; SMILES *O[C@@H]1[C@@H](O[C@H]2[C@H](O)[C@H](O[C@H]3[C@H](O)[C@@H](O)[C@H](O[C@H]4[C@@H](O)[C@@H](CO)O[C@H](O[C@@H]5[C@@H](O[C@H]6[C@H](O)[C@H](O[C@H]7[C@H](O)[C@@H](O)[C@H](O[C@H]8[C@@H](O)[C@@H](CO)O[C@H](O[C@@H]9[C@@H](O[C@H]%10[C@H](O)[C@H](O[C@H]%11[C@H](O)[C@@H](O)[C@H](O[C@H]%12[C@@H](O)[C@@H](CO)O[C@H](OP(=O)([O-])OP(=O)([O-])OC/C=C(/C)CC/C=C(/C)CC/C=C(/C)CC/C=C(/C)CC/C=C(/C)CC/C=C(/C)CC/C=C(/C)CC/C=C(/C)CC/C=C(\C)CC/C=C(\C)CCC=C(C)C)[C@@H]%12NC(C)=O)O[C@@H]%11CO)O[C@@H](C)[C@H]%10O)O[C@H](C)[C@@H](NC(C)=O)[C@@H]9O)[C@@H]8NC(C)=O)O[C@@H]7CO)O[C@@H](C)[C@H]6O)O[C@H](C)[C@@H](NC(C)=O)[C@@H]5O)[C@@H]4NC(C)=O)O[C@@H]3CO)O[C@@H](C)[C@H]2O)O[C@H](C)[C@@H](NC(C)=O)[C@@H]1O

Synonyms: alpha-(1->2)-[4-acetamido-4-deoxy-alpha-D-rhamnopyranosyl-(1->3)-alpha-L-fucopyranosyl-(1->4)-beta-D-glucopyranosyl-(1->3)-N-acetyl-alpha-D-galactosaminyl]n-diphospho-ditrans,octacis-undecaprenol; alpha-(1->2)-[alpha-D-Rha4NAc-(1->3)-alpha-L-Fuc-(1->4)-beta-D-Glc-(1->3)-alpha-D-GalNAc]n-PP-Und

MetaCyc CPD-24118

Formed in:
- 2 alpha-D-Rha4NAc-(1->3)-alpha-L-Fuc-(1->4)-beta-D-Glc-(1->3)-alpha-D-GalNAc-PP-Und <=> H+ + Bactoprenyl diphosphate + Escherichia coli serotype O:157 O antigen (rxn60313)
Consumed in:
- Acetyl-CoA + Escherichia coli serotype O:157 O antigen <=> CoA + Salmonella enterica serotype O:30 O antigen (Landau) (rxn57122)
- CDP-glucose + Escherichia coli serotype O:157 O antigen <=> H+ + CDP + Salmonella enterica serotype O:30 O antigen (Urbana) (rxn58955)